16,16-dimethyl-PGE2
Type: synthetic organic

Targets:
1. EP2 receptor [Ptger2] (agonist, full agonist; pKi 7.8; mouse; PMID 9313928)
2. EP3 receptor [Ptger3] (agonist, partial agonist; pKi 8.7; mouse; PMID 9313928)
3. EP4 receptor [Ptger4] (agonist, full agonist; pKi 7.4; mouse; PMID 9313928)